Fmnl1 (MGI:MGI:1888994)
GO-CAM causal activity model. Organism: Mus musculus.

Annotated activities:
- Fmnl1 acts causally upstream of or within substrate-dependent cell migration [mutant phenotype: PMID 10958683]
- Fmnl1 has profilin binding [direct assay: PMID 10958683]
Other statements:
- Fmnl1 (located in cytosol) [direct assay: PMID 10958683]